Relations of Homo sapiens DPRX in Comparative Toxicogenomics Database, through Pathway Commons

DPRX is affected by benzo[a]pyrene [PMID 27901495].